Data on one enzyme class from the literature (BRENDA)
Reaction: gamma-butyrobetaine + a [corrinoid protein] = a [methyl-corrinoid protein] + 4-(dimethylamino)butanoic acid
Substrates and products in Eubacterium limosum: choline + [corrinoid-binding protein Co(I)-MtqC] -> [methyl-corrinoid-protein Co(I)-MtqC] + 2-(dimethylamino)ethan-1-ol [Ellenbogen 2021]; gamma-butyrobetaine + [corrinoid-binding protein Co(I)-MtqC] -> [methyl-corrinoid-protein Co(I)-MtqC] + 4-(dimethylamino)butanoate [Ellenbogen 2021]; glycine betaine + [corrinoid-binding protein Co(I)-MtqC] -> [methyl-corrinoid-protein Co(I)-MtqC] + N-dimethylglycine [Ellenbogen 2021]; L-carnitine + [corrinoid-binding protein Co(I)-MtqC] -> [methyl-corrinoid-protein Co(I)-MtqC] + L-norcarnitine [Ellenbogen 2021]; demethylation of other methylated amines occurs at much lower rates than observed with gamma-butyrobetaine or L-carnitine as a substrate [Ellenbogen 2021]; proline betaine + [corrinoid-binding protein Co(I)-MtqC] -> [methyl-corrinoid-protein Co(I)-MtqC] + N-methylproline [Ellenbogen 2021]
KM in Eubacterium limosum: 3.5 mM for gamma-butyrobetaine (pH 7.2, 37°C) [Ellenbogen 2021]; 4 mM for L-carnitine (pH 7.2, 37°C) [Ellenbogen 2021]
kcat in Eubacterium limosum: 3 s-1 for gamma-butyrobetaine (pH 7.2, 37°C) [Ellenbogen 2021]; 6.8 s-1 for L-carnitine (pH 7.2, 37°C) [Ellenbogen 2021]
Function in Eubacterium limosum: physiological function (proteins MtyB, MtqC (a corrinoid-binding protein), and MtqA (a corrinoid:tetrahydrofolate methyltransferase) are significantly elevated in gamma-butyrobetaine-grown cells. Together, they act as a gamma-butyrobetaine:tetrahydrofolate methyltransferase system, forming a key intermediate of acetogenesis. Recombinant MtyB acts as a gamma-butyrobetaine:MtqC methyltransferase but cannot methylate free cobalamin cofactor) [Ellenbogen 2021]
Expression in Eubacterium limosum: MtyB constitutes 0.9 mol% from gamma-butyrobetaine-grown cells but is not detectable in the proteome of cells grown on lactate [Ellenbogen 2021]

Enzyme: EC 2.1.1.B141: gamma-butyrobetaine-corrinoid-binding protein methyltransferase.
Class: Transferases > Transferring one-carbon groups > Methyltransferases
Synonyms: C7955_113110, MtyB
Protein in Eubacterium limosum: A0A317RJG9 [Ellenbogen 2021]
Names used in Eubacterium limosum: C7955_113110 [Ellenbogen 2021]; MtyB [Ellenbogen 2021]

References:
[Ellenbogen 2021] Ellenbogen, J.; Jiang, R.; Kountz, D.; Zhang, L.; Krzycki, J. The MttB superfamily member MtyB from the human gut symbiont Eubacterium limosum is a cobalamin-dependent gamma-butyrobetaine methyltransferase (2021), J. Biol. Chem., 297, 101327 .